ModelSEED biochemistry: EC 1.1.1 (part 12 of 21)

2397 reactions.

rxn36303 | alcohol dehydrogenase [NAD(P)+] | NAD + H+ + (+)-ipsdienol <=> NADH + Geranial | EC 1.1.1.71; dG'0 4.1 +/- 0.7 kcal/mol (eQuilibrator); MetaCyc ALCOHOL-DEHYDROGENASE-NADP+-RXN; also called alcohol dehydrogenase [NAD(P)]; alcohol:NAD(P)+ oxidoreductase; aldehyde reductase (NADPH/NADH); retinal reductase; not balanced as written (CI:-2)
rxn36304 | alcohol dehydrogenase [NAD(P)+] | NADP + (R)-1,2-Propanediol <=> NADPH + H+ + L-Lactaldehyde | EC 1.1.1.71; dG'0 4.6 +/- 0.9 kcal/mol (openTECR); MetaCyc ALCOHOL-DEHYDROGENASE-NADP+-RXN; also called alcohol dehydrogenase [NAD(P)]; alcohol:NAD(P)+ oxidoreductase; aldehyde reductase (NADPH/NADH); retinal reductase
rxn36305 | alcohol dehydrogenase [NAD(P)+] | NAD + (R)-1,2-Propanediol <=> NADH + H+ + L-Lactaldehyde | EC 1.1.1.71; dG'0 8.3 +/- 0.4 kcal/mol (eQuilibrator); MetaCyc ALCOHOL-DEHYDROGENASE-NADP+-RXN; also called alcohol dehydrogenase [NAD(P)]; alcohol:NAD(P)+ oxidoreductase; aldehyde reductase (NADPH/NADH); retinal reductase
rxn36306 | alcohol dehydrogenase [NAD(P)+] | NADP + (R)-1,2-Propanediol <=> NADPH + 3 H+ + 2-Oxopropanal | EC 1.1.1.71; MetaCyc ALCOHOL-DEHYDROGENASE-NADP+-RXN; also called alcohol dehydrogenase [NAD(P)]; alcohol:NAD(P)+ oxidoreductase; aldehyde reductase (NADPH/NADH); retinal reductase; not balanced as written (CI:2)
rxn36307 | alcohol dehydrogenase [NAD(P)+] | NAD + (R)-1,2-Propanediol <=> NADH + 3 H+ + 2-Oxopropanal | EC 1.1.1.71; MetaCyc ALCOHOL-DEHYDROGENASE-NADP+-RXN; also called alcohol dehydrogenase [NAD(P)]; alcohol:NAD(P)+ oxidoreductase; aldehyde reductase (NADPH/NADH); retinal reductase; not balanced as written (CI:2)
rxn36308 | alcohol dehydrogenase [NAD(P)+] | NADP + (-)-Linalool <=> NADPH + H+ + Geranial | EC 1.1.1.71; dG'0 7.7 +/- 0.7 kcal/mol (eQuilibrator); MetaCyc ALCOHOL-DEHYDROGENASE-NADP+-RXN; also called alcohol dehydrogenase [NAD(P)]; alcohol:NAD(P)+ oxidoreductase; aldehyde reductase (NADPH/NADH); retinal reductase
rxn36309 | alcohol dehydrogenase [NAD(P)+] | NAD + (-)-Linalool <=> NADH + H+ + Geranial | EC 1.1.1.71; dG'0 7.8 +/- 0.7 kcal/mol (eQuilibrator); MetaCyc ALCOHOL-DEHYDROGENASE-NADP+-RXN; also called alcohol dehydrogenase [NAD(P)]; alcohol:NAD(P)+ oxidoreductase; aldehyde reductase (NADPH/NADH); retinal reductase
rxn36310 | alcohol dehydrogenase [NAD(P)+] | NADP + (+)-Linalool <=> NADPH + H+ + Geranial | EC 1.1.1.71; dG'0 7.7 +/- 0.7 kcal/mol (eQuilibrator); MetaCyc ALCOHOL-DEHYDROGENASE-NADP+-RXN; also called alcohol dehydrogenase [NAD(P)]; alcohol:NAD(P)+ oxidoreductase; aldehyde reductase (NADPH/NADH); retinal reductase
rxn36311 | alcohol dehydrogenase [NAD(P)+] | NAD + (+)-Linalool <=> NADH + H+ + Geranial | EC 1.1.1.71; dG'0 7.8 +/- 0.7 kcal/mol (eQuilibrator); MetaCyc ALCOHOL-DEHYDROGENASE-NADP+-RXN; also called alcohol dehydrogenase [NAD(P)]; alcohol:NAD(P)+ oxidoreductase; aldehyde reductase (NADPH/NADH); retinal reductase
rxn36312 | alcohol dehydrogenase [NAD(P)+] | NADP + 1-Pentanol <=> NADPH + H+ + pentanal | EC 1.1.1.71; dG'0 6.9 +/- 0.3 kcal/mol (eQuilibrator); MetaCyc ALCOHOL-DEHYDROGENASE-NADP+-RXN; also called alcohol dehydrogenase [NAD(P)]; alcohol:NAD(P)+ oxidoreductase; aldehyde reductase (NADPH/NADH); retinal reductase
rxn36313 | alcohol dehydrogenase [NAD(P)+] | NAD + 1-Pentanol <=> NADH + H+ + pentanal | EC 1.1.1.71; dG'0 6.9 +/- 0.3 kcal/mol (eQuilibrator); MetaCyc ALCOHOL-DEHYDROGENASE-NADP+-RXN; also called alcohol dehydrogenase [NAD(P)]; alcohol:NAD(P)+ oxidoreductase; aldehyde reductase (NADPH/NADH); retinal reductase
rxn36314 | alcohol dehydrogenase [NAD(P)+] | NADPH + Geranial => NADP + H+ + Neral | EC 1.1.1.71; dG'0 -13.5 +/- 0.3 kcal/mol (eQuilibrator); MetaCyc ALCOHOL-DEHYDROGENASE-NADP+-RXN; also called alcohol dehydrogenase [NAD(P)]; alcohol:NAD(P)+ oxidoreductase; aldehyde reductase (NADPH/NADH); retinal reductase; not balanced as written (CI:-2)
rxn36315 | alcohol dehydrogenase [NAD(P)+] | NADH + Geranial => NAD + H+ + Neral | EC 1.1.1.71; dG'0 -13.5 +/- 0.3 kcal/mol (eQuilibrator); MetaCyc ALCOHOL-DEHYDROGENASE-NADP+-RXN; also called alcohol dehydrogenase [NAD(P)]; alcohol:NAD(P)+ oxidoreductase; aldehyde reductase (NADPH/NADH); retinal reductase; not balanced as written (CI:-2)
rxn36316 | alcohol dehydrogenase [NAD(P)+] | NAD + (6E)-8-oxogeraniol <=> NADH + H+ + 8-Oxogeranial | EC 1.1.1.71; dG'0 6.9 +/- 0.3 kcal/mol (eQuilibrator); MetaCyc ALCOHOL-DEHYDROGENASE-NADP+-RXN; Rhea 58852, 58853, 58854, 58855; also called alcohol dehydrogenase [NAD(P)]; alcohol:NAD(P)+ oxidoreductase; aldehyde reductase (NADPH/NADH); retinal reductase
rxn36317 | alcohol dehydrogenase [NAD(P)+] | NAD + (6E)-8-Hydroxygeranial <=> NADH + H+ + 8-Oxogeranial | EC 1.1.1.71; dG'0 6.9 +/- 0.3 kcal/mol (eQuilibrator); MetaCyc ALCOHOL-DEHYDROGENASE-NADP+-RXN; Rhea 58844, 58845, 58846, 58847; also called alcohol dehydrogenase [NAD(P)]; alcohol:NAD(P)+ oxidoreductase; aldehyde reductase (NADPH/NADH); retinal reductase
rxn36318 | alcohol dehydrogenase [NAD(P)+] | NADPH + 8-Oxogeranial => NADP + 3 H+ + Isoeugenol | EC 1.1.1.71; MetaCyc ALCOHOL-DEHYDROGENASE-NADP+-RXN; also called alcohol dehydrogenase [NAD(P)]; alcohol:NAD(P)+ oxidoreductase; aldehyde reductase (NADPH/NADH); retinal reductase; not balanced as written (CI:-4)
rxn36319 | alcohol dehydrogenase [NAD(P)+] | NADH + 8-Oxogeranial => NAD + 3 H+ + Isoeugenol | EC 1.1.1.71; MetaCyc ALCOHOL-DEHYDROGENASE-NADP+-RXN; also called alcohol dehydrogenase [NAD(P)]; alcohol:NAD(P)+ oxidoreductase; aldehyde reductase (NADPH/NADH); retinal reductase; not balanced as written (CI:-4)
rxn36320 | alcohol dehydrogenase [NAD(P)+] | NADP + Methanol <=> NADPH + Formaldehyde + H+ | EC 1.1.1.71; MetaCyc ALCOHOL-DEHYDROGENASE-NADP+-RXN; also called alcohol dehydrogenase [NAD(P)]; alcohol:NAD(P)+ oxidoreductase; aldehyde reductase (NADPH/NADH); retinal reductase
rxn36321 | alcohol dehydrogenase [NAD(P)+] | NADP + hexanol <=> NADPH + H+ + hexanal | EC 1.1.1.71; dG'0 6.9 +/- 0.3 kcal/mol (eQuilibrator); MetaCyc ALCOHOL-DEHYDROGENASE-NADP+-RXN; Rhea 58404, 58405, 58406, 58407; also called alcohol dehydrogenase [NAD(P)]; alcohol:NAD(P)+ oxidoreductase; aldehyde reductase (NADPH/NADH); retinal reductase
rxn36322 | alcohol dehydrogenase [NAD(P)+] | NADP + H+ + trans-2-hexenol <=> NADPH + hexanal | EC 1.1.1.71; dG'0 4.9 +/- 0.4 kcal/mol (eQuilibrator); MetaCyc ALCOHOL-DEHYDROGENASE-NADP+-RXN; also called alcohol dehydrogenase [NAD(P)]; alcohol:NAD(P)+ oxidoreductase; aldehyde reductase (NADPH/NADH); retinal reductase; not balanced as written (CI:-2)
rxn36323 | alcohol dehydrogenase [NAD(P)+] | NAD + H+ + trans-2-hexenol <=> NADH + hexanal | EC 1.1.1.71; dG'0 4.9 +/- 0.4 kcal/mol (eQuilibrator); MetaCyc ALCOHOL-DEHYDROGENASE-NADP+-RXN; also called alcohol dehydrogenase [NAD(P)]; alcohol:NAD(P)+ oxidoreductase; aldehyde reductase (NADPH/NADH); retinal reductase; not balanced as written (CI:-2)
rxn36324 | alcohol dehydrogenase [NAD(P)+] | NADP + hexanol <=> NADPH + 3 H+ + Leaf aldehyde | EC 1.1.1.71; dG'0 8.9 +/- 0.8 kcal/mol (eQuilibrator); MetaCyc ALCOHOL-DEHYDROGENASE-NADP+-RXN; also called alcohol dehydrogenase [NAD(P)]; alcohol:NAD(P)+ oxidoreductase; aldehyde reductase (NADPH/NADH); retinal reductase; not balanced as written (CI:2)
rxn36325 | alcohol dehydrogenase [NAD(P)+] | NAD + hexanol <=> NADH + 3 H+ + Leaf aldehyde | EC 1.1.1.71; dG'0 8.9 +/- 0.8 kcal/mol (eQuilibrator); MetaCyc ALCOHOL-DEHYDROGENASE-NADP+-RXN; also called alcohol dehydrogenase [NAD(P)]; alcohol:NAD(P)+ oxidoreductase; aldehyde reductase (NADPH/NADH); retinal reductase; not balanced as written (CI:2)
rxn36326 | alcohol dehydrogenase [NAD(P)+] | NADP + (S)-Propane-1,2-diol <=> NADPH + 3 H+ + 2-Oxopropanal | EC 1.1.1.71; MetaCyc ALCOHOL-DEHYDROGENASE-NADP+-RXN; also called alcohol dehydrogenase [NAD(P)]; alcohol:NAD(P)+ oxidoreductase; aldehyde reductase (NADPH/NADH); retinal reductase; not balanced as written (CI:2)
rxn36327 | alcohol dehydrogenase [NAD(P)+] | NAD + (S)-Propane-1,2-diol <=> NADH + 3 H+ + 2-Oxopropanal | EC 1.1.1.71; MetaCyc ALCOHOL-DEHYDROGENASE-NADP+-RXN; also called alcohol dehydrogenase [NAD(P)]; alcohol:NAD(P)+ oxidoreductase; aldehyde reductase (NADPH/NADH); retinal reductase; not balanced as written (CI:2)
rxn36328 | alcohol dehydrogenase [NAD(P)+] | NADP + 1-Octanol => NADPH + 9 H+ + alpha-Tolualdehyde | EC 1.1.1.71; MetaCyc ALCOHOL-DEHYDROGENASE-NADP+-RXN; also called alcohol dehydrogenase [NAD(P)]; alcohol:NAD(P)+ oxidoreductase; aldehyde reductase (NADPH/NADH); retinal reductase; not balanced as written (CI:8)
rxn36329 | alcohol dehydrogenase [NAD(P)+] | NAD + 1-Octanol => NADH + 9 H+ + alpha-Tolualdehyde | EC 1.1.1.71; MetaCyc ALCOHOL-DEHYDROGENASE-NADP+-RXN; also called alcohol dehydrogenase [NAD(P)]; alcohol:NAD(P)+ oxidoreductase; aldehyde reductase (NADPH/NADH); retinal reductase; not balanced as written (CI:8)
rxn39025 | ALCOHOL-DEHYDROGENASE-NADP+-RXN.c.cornexp.BENZYL-ALCOHOL_CPD-7620_NADP_NADPH | NADPH + Heptanal => NADP + 7 H+ + Phenylcarbinol | EC 1.1.1.71; not balanced as written (CI:-8)
rxn39026 | ALCOHOL-DEHYDROGENASE-NADP+-RXN.c.cornexp.BENZYL-ALCOHOL_CPD-7620_NAD_NADH | NADH + Heptanal => NAD + 7 H+ + Phenylcarbinol | EC 1.1.1.71; not balanced as written (CI:-8)
rxn39027 | ALCOHOL-DEHYDROGENASE-NADP+-RXN.c.cornexp.CPD-8691_NADP_NADPH_RETINAL | NADPH + 3 H+ + Retinal => NADP + Abietol | EC 1.1.1.71; not balanced as written (CI:2)
rxn39028 | ALCOHOL-DEHYDROGENASE-NADP+-RXN.c.cornexp.CPD-8691_NAD_NADH_RETINAL | NADH + 3 H+ + Retinal => NAD + Abietol | EC 1.1.1.71; not balanced as written (CI:2)
rxn39029 | ALCOHOL-DEHYDROGENASE-NADP+-RXN.c.cornexp.CPD-8693_NADP_NADPH_PHYTOL | NADP + Phytol => NADPH + 9 H+ + Abietal | EC 1.1.1.71; not balanced as written (CI:8)
rxn39030 | ALCOHOL-DEHYDROGENASE-NADP+-RXN.c.cornexp.CPD-8693_NAD_NADH_PHYTOL | NAD + Phytol => NADH + 9 H+ + Abietal | EC 1.1.1.71; not balanced as written (CI:8)
rxn39031 | ALCOHOL-DEHYDROGENASE-NADP+-RXN.c.cornexp.NADP_NADPH_PHYTOL_RETINAL | NADP + Phytol => NADPH + 11 H+ + Retinal | EC 1.1.1.71; not balanced as written (CI:10)
rxn39032 | ALCOHOL-DEHYDROGENASE-NADP+-RXN.c.cornexp.NAD_NADH_PHYTOL_RETINAL | NAD + Phytol => NADH + 11 H+ + Retinal | EC 1.1.1.71; not balanced as written (CI:10)
rxn02066 | 1-Octanol:NAD+ oxidoreductase | NAD + 1-Octanol <=> NADH + H+ + 1-Octanal | EC 1.1.1.73; dG'0 4.0 +/- 0.0 kcal/mol (openTECR); KEGG R02878; MetaCyc ALCOHOL-DEHYDROGENASE-NADP+-RXN, OCTANOL-DEHYDROGENASE-RXN; Rhea 24620, 24621, 24622, 24623; also called 1-octanol dehydrogenase; octanol dehydrogenase; octanol:NAD+ oxidoreductase
rxn02667 | (R)-1-Aminopropan-2-ol:NAD+ oxidoreductase | NAD + 1-Aminopropan-2-ol <=> NADH + H+ + Aminoacetone | EC 1.1.1.75; dG'0 6.3 +/- 0.3 kcal/mol (eQuilibrator); KEGG R03759; Rhea 16517, 16518, 16519, 16520
rxn19164 | (R)-aminopropanol dehydrogenase | NAD + 1-Aminopropan-2-ol <=> NADH + H+ + Aminoacetone | EC 1.1.1.75; dG'0 6.3 +/- 0.3 kcal/mol (eQuilibrator); MetaCyc AMINOPROPDEHYDROG-RXN; also called (R)-1-aminopropan-2-ol:NAD+ oxidoreductase; 1-aminopropan-2-ol-NAD+ dehydrogenase; 1-aminopropan-2-ol-dehydrogenase; DL-1-aminopropan-2-ol: NAD+ dehydrogenase
rxn01686 | (S,S)-butane-2,3-diol:NAD+ oxidoreductase | NAD + (S,S)-2,3-Butanediol <=> NADH + H+ + ACTN | EC 1.1.1.76; dG'0 2.3 +/- 0.9 kcal/mol (openTECR); KEGG R02344, R03707; MetaCyc SS-BUTANEDIOL-DEHYDROGENASE-RXN; Rhea 12184, 12185, 12186, 12187; also called (S)-acetoin reductase [(S,S)-butane-2,3-diol forming]; (S,S)-butanediol dehydrogenase; L(+)-2,3-butanediol dehydrogenase (L-acetoin forming); L-BDH
rxn01305 | 1,2-Ethanediol:NAD+ oxidoreductase | NAD + 1,2-Ethanediol <=> NADH + H+ + Glycolaldehyde | EC 1.1.1.77; dG'0 7.7 +/- 0.5 kcal/mol (eQuilibrator); KEGG R01781; MetaCyc GLYCOLALDREDUCT-RXN; Rhea 27630, 27631, 27632, 27633; also called Glycol:NAD+ oxidoreductase
rxn01615 | Propane-1,2-diol:NAD+ oxidoreductase | NAD + 1,2-Propanediol <=> NADH + H+ + L-Lactaldehyde | EC 1.1.1.77; dG'0 9.0 +/- 0.4 kcal/mol (eQuilibrator); KEGG R02257; also called lacaldehyde reductase
rxn02209 | (R)-Propane-1,2-diol:NAD+ oxidoreductase | NAD + (R)-1,2-Propanediol <=> NADH + H+ + D-Lactaldehyde | EC 1.1.1.77; dG'0 6.9 +/- 0.3 kcal/mol (eQuilibrator); KEGG R03080; MetaCyc ALCOHOL-DEHYDROGENASE-NADP+-RXN, RXN-8641; BiGG LCARR; Rhea 23872, 23873, 23874, 23875; also called (R)[or (S)]-propane-1,2-diol:NAD+ oxidoreductase; L-lactaldehyde:propanediol oxidoreductase; lacaldehyde reductase (R-propane-1,2-diol forming); lactaldehyde reductase
rxn15317 | (S)-Propane-1,2-diol:NAD+ oxidoreductase | NAD + (S)-Propane-1,2-diol <=> NADH + H+ + L-Lactaldehyde | EC 1.1.1.77; dG'0 8.3 +/- 0.4 kcal/mol (eQuilibrator); KEGG R02258; MetaCyc ALCOHOL-DEHYDROGENASE-NADP+-RXN, LACTALDREDUCT-RXN; BiGG LCAR, LCARS; Rhea 15933, 15934, 15935, 15936; also called (R)[or (S)]-propane-1,2-diol:NAD+ oxidoreductase; L-lactaldehyde:propanediol oxidoreductase; lacaldehyde reductase (S-propane-1,2-diol forming); lactaldehyde reductase
rxn01013 | D-Glycerate:NADP+ 2-oxidoreductase | NADP + Glycerate <=> NADPH + H+ + Hydroxypyruvate | EC 1.1.1.79, 1.1.1.81; dG'0 6.4 +/- 1.5 kcal/mol (dGPredictor); KEGG R01392; MetaCyc HYDROXYPYRUVATE-REDUCTASE-RXN, RXN0-300; BiGG HPYRRy; Rhea 18657, 18658, 18659, 18660; also called D-glycerate dehydrogenase; Hydroxypyruvate reductase; Hydroxypyruvate reductase (NADPH); Hydroxypyruvate reductase-(NADP)
rxn32531 | Hydroxypyruvate reductase-(NADP) | NADP + Glycerate <=> NADPH + H+ + Hydroxypyruvate | EC 1.1.1.79, 1.1.1.81; dG'0 6.4 +/- 1.5 kcal/mol (dGPredictor); KEGG R01392; MetaCyc HYDROXYPYRUVATE-REDUCTASE-RXN, RXN0-300; BiGG HPYRRy; Rhea 18657, 18658, 18659, 18660; also called D-Glycerate:NADP+ 2-oxidoreductase; D-glycerate dehydrogenase; Hydroxypyruvate reductase; Hydroxypyruvate reductase (NADPH); obsolete duplicate of rxn01013, rxn38885
rxn38885 | D-glycerate dehydrogenase | NADP + Glycerate <=> NADPH + H+ + Hydroxypyruvate | EC 1.1.1.79, 1.1.1.81; dG'0 6.4 +/- 1.5 kcal/mol (dGPredictor); KEGG R01392; MetaCyc HYDROXYPYRUVATE-REDUCTASE-RXN, RXN0-300; BiGG HPYRRy; Rhea 18657, 18658, 18659, 18660; also called D-Glycerate:NADP+ 2-oxidoreductase; Hydroxypyruvate reductase; Hydroxypyruvate reductase (NADPH); Hydroxypyruvate reductase-(NADP); obsolete duplicate of rxn01013, rxn32531
rxn01130 | Propan-2-ol:NADP+ oxidoreductase | NADPH + H+ + Acetone <=> NADP + 2-Propanol | EC 1.1.1.80; dG'0 -1.8 +/- 1.0 kcal/mol (openTECR); KEGG R01550; MetaCyc ISOPROPANOL-DEHYDROGENASE-NADP+-RXN; BiGG ALCD20y; Rhea 21792, 21793, 21794, 21795; also called alcohol dehydrogenase (2-propanol) (NADP); isopropanol dehydrogenase (NADP); isopropanol dehydrogenase (NADP+)
rxn19919 | D-glycerate:NADP+ 2-oxidoreductase | Glycerate + NAD-P-OR-NOP <=> H+ + Hydroxypyruvate + NADH-P-OR-NOP | EC 1.1.1.81; MetaCyc HYDROXYPYRUVATE-REDUCTASE-RXN; also called D-glycerate dehydrogenase; Hydroxypyruvate reductase; NADH:hydroxypyruvate reductase; beta-hydroxypyruvate reductase
rxn27941 | D-glycerate dehydrogenase | Glycerate + NAD-P-OR-NOP <=> H+ + Hydroxypyruvate + NADH-P-OR-NOP | EC 1.1.1.81; MetaCyc HYDROXYPYRUVATE-REDUCTASE-RXN; also called D-glycerate:NADP+ 2-oxidoreductase; Hydroxypyruvate reductase; NADH:hydroxypyruvate reductase; beta-hydroxypyruvate reductase; obsolete duplicate of rxn19919
rxn00160 | (R)-Malate:NAD+ oxidoreductase (decarboxylating) | NAD + D-Malate <=> NADH + CO2 + Pyruvate | EC 1.1.1.83; KEGG R00215; MetaCyc 1.1.1.83-RXN; BiGG MALDDH, ME1x_D; Rhea 18365, 18366, 18367, 18368; also called D-malate dehydrogenase; D-malate dehydrogenase (NAD); D-malate dehydrogenase (decarboxylating); D-malic enzyme
rxn00900 | (R)-3,3-Dimethylmalate:NAD+ oxidoreductase (decarboxylating) | NAD + (R)-3,3-Dimethylmalate <=> NADH + CO2 + 3-Methyl-2-oxobutanoate | EC 1.1.1.84; KEGG R01211; MetaCyc DIMETHYLMALATE-DEHYDROGENASE-RXN; Rhea 13321, 13322, 13323, 13324; also called beta,beta-dimethylmalate dehydrogenase; dimethylmalate dehydrogenase
rxn00735 | (2R,3S)-3-methylmalate:NAD+ oxidoreductase | NADH + CO2 + 2-Oxobutyrate <=> NAD + D-erythro-3-Methylmalate | EC 1.1.1.85; KEGG R00994; Rhea 32715, 32716, 32717, 32718
rxn03062 | 3-Isopropylmalate:NAD+ oxidoreductase | NAD + 3-Isopropylmalate <=> NADH + H+ + 2-isopropyl-3-oxosuccinate | EC 1.1.1.85; dG'0 6.4 +/- 0.3 kcal/mol (eQuilibrator); KEGG R04426; MetaCyc 3-ISOPROPYLMALDEHYDROG-RXN; BiGG IPMD, IPMDr; Rhea 10892, 10893, 10894, 10895; also called (2R,3S)-3-isopropylmalate:NAD+ oxidoreductase; 3-carboxy-2-hydroxy-4-methylpentanoate:NAD+ oxidoreductase; 3-isopropylmalate dehydrogenase; 3-isopropylmalate dehydrogenase reversible
rxn11245 | RXN-13158.c | NAD + 3-Isopropylmalate <=> NADH + CO2 + 4MOP | EC 1.1.1.85; KEGG R10052; MetaCyc RXN-13158; Rhea 32271, 32272, 32273, 32274; also called 3-isopropylmalate dehydrogenase
rxn27542 | beta-IPM dehydrogenase | NAD + 3-Isopropylmalate <=> NADH + H+ + 2-isopropyl-3-oxosuccinate | EC 1.1.1.85; dG'0 6.4 +/- 0.3 kcal/mol (eQuilibrator); KEGG R04426; MetaCyc 3-ISOPROPYLMALDEHYDROG-RXN; BiGG IPMD, IPMDr; Rhea 10892, 10893, 10894, 10895; also called (2R,3S)-3-isopropylmalate:NAD+ oxidoreductase; 3-Isopropylmalate:NAD+ oxidoreductase; 3-carboxy-2-hydroxy-4-methylpentanoate:NAD+ oxidoreductase; 3-isopropylmalate dehydrogenase; obsolete duplicate of rxn03062, rxn37956
rxn32091 | (2R,3S)-3-methylmalate:NAD+ oxidoreductase | NAD + D-erythro-3-Methylmalate <=> NADH + CO2 + 2-Oxobutyrate | EC 1.1.1.85; KEGG R00994; Rhea 32715, 32716, 32717, 32718; obsolete duplicate of rxn00735
rxn33936 | Lumped Leucine Synthesis | NAD + L-Glutamate + 2-Isopropylmalate <=> NADH + CO2 + 2-Oxoglutarate + Leucine | EC 1.1.1.85, 2.6.1.42, 4.2.1.33
rxn37956 | (2R,3S)-3-isopropylmalate:NAD+ oxidoreductase | NAD + 3-Isopropylmalate <=> NADH + H+ + 2-isopropyl-3-oxosuccinate | EC 1.1.1.85; dG'0 6.4 +/- 0.3 kcal/mol (eQuilibrator); KEGG R04426; MetaCyc 3-ISOPROPYLMALDEHYDROG-RXN; BiGG IPMD, IPMDr; Rhea 10892, 10893, 10894, 10895; also called 3-Isopropylmalate:NAD+ oxidoreductase; 3-carboxy-2-hydroxy-4-methylpentanoate:NAD+ oxidoreductase; 3-isopropylmalate dehydrogenase; 3-isopropylmalate dehydrogenase reversible; obsolete duplicate of rxn03062, rxn27542
rxn02186 | 2,3-Dihydroxy-3-methylbutanoate:NADP+ oxidoreductase (isomerizing) | NADPH + H+ + ALCTT <=> NADP + 2,3-Dihydroxy-isovalerate | EC 1.1.1.86; dG'0 -6.4 +/- 0.3 kcal/mol (eQuilibrator); KEGG R03051; also called (isomerizing); KARA1i; Ketol-acid reductoisomerase; acetohydroxyacidisomeroreductase
rxn03068 | (R)-2,3-Dihydroxy-3-methylbutanoate:NADP+ oxidoreductase (isomerizing) | NADP + 2,3-Dihydroxy-isovalerate <=> NADPH + H+ + 2-Oxo-3-hydroxyisovalerate | EC 1.1.1.86; dG'0 6.4 +/- 0.3 kcal/mol (eQuilibrator); KEGG R04440; also called (R)-2,3-Dihydroxy-3-methylbutanoate:NADP+ oxidoreductase; (isomerizing)
rxn03435 | (R)-2,3-Dihydroxy-3-methylpentanoate:NADP+ oxidoreductase (isomerizing) | NADP + 2,3-Dihydroxy-3-methylvalerate <=> NADPH + H+ + (R)-3-Hydroxy-3-methyl-2-oxopentanoate | EC 1.1.1.86; dG'0 6.4 +/- 0.3 kcal/mol (eQuilibrator); KEGG R05068; also called (R)-2,3-Dihydroxy-3-methylpentanoate:NADP+ oxidoreductase; (isomerizing); ketol-acid reductoisomerase, (R)-2,3-Dihydroxy-3-methylpentanoate forming
rxn03436 | (S)-2-Aceto-2-hydroxybutanoate:NADP+ oxidoreductase (isomerizing) | 2-Aceto-2-hydroxybutanoate <=> (R)-3-Hydroxy-3-methyl-2-oxopentanoate | EC 1.1.1.86, 5.4.99.3; dG'0 0.0 +/- 0.0 kcal/mol (eQuilibrator); KEGG R05069; MetaCyc RXN-14106; Rhea 25404, 25405, 25406, 25407; also called ketol-acid reductoisomerase
rxn08764 | ketol-acid reductoisomerase (2-Acetolactate) | NADPH + H+ + 2-Aceto-2-hydroxybutanoate <=> NADP + 2,3-Dihydroxy-3-methylvalerate | EC 1.1.1.86; dG'0 -6.4 +/- 0.3 kcal/mol (eQuilibrator); MetaCyc ACETOOHBUTREDUCTOISOM-RXN; BiGG KARA2, KARA2i, KARA2im; Rhea 13493, 13494, 13495, 13496; also called 2,3-dihydroxy-3-methylvalerate dehydrogenase (isomerizing); ketol-acid reductoisomerase (2-Aceto-2-hydroxybutanoate); ketol-acidreductoisomerase-2-Aceto-2-hydroxybutanoate
rxn15466 | (R)-2,3-Dihydroxy-3-methylbutanoate:NADP+ oxidoreductase (isomerizing) | NADP + (R)-2,3-Dihydroxy-3-methylbutanoate <=> NADPH + H+ + (S)-2-Acetolactate | EC 1.1.1.86; dG'0 6.4 +/- 0.3 kcal/mol (eQuilibrator); KEGG R04439; MetaCyc ACETOLACTREDUCTOISOM-RXN; BiGG AHAI, KARA1, KARA1i, KARA1im; Rhea 22068, 22069, 22070, 22071; also called 2,3-Dihydroxy-3-methylbutanoate:NADP+ oxidoreductase (isomerizing); acetohydroxy acid isomeroreductase; ketol-acid reductoisomerase (2,3-dihydroxy-3-methylbutanoate)
rxn15511 | (S)-2-Acetolactate methylmutase | (S)-2-Acetolactate <=> 2-Oxo-3-hydroxyisovalerate | EC 1.1.1.86, 5.4.99.3; dG'0 0.0 +/- 0.0 kcal/mol (eQuilibrator); KEGG R05071; MetaCyc 2-ACETOLACTATE-MUTASE-RXN; Rhea 31255, 31256, 31257, 31258; also called 2-acetolactate methylmutase; 2-acetolactate mutase; acetohydroxy acid isomerase; acetolactate mutase
rxn19027 | acetohydroxy acid reductoisomerase | NADP + DIOH-ISOVALERATE <=> NADPH + H+ + (S)-2-Acetolactate | EC 1.1.1.86; dG'0 6.4 +/- 0.3 kcal/mol (eQuilibrator); MetaCyc ACETOLACTREDUCTOISOM-RXN; also called (R)-2,3-dihydroxy-3-methylbutanoate:NADP+ oxidoreductase (isomerizing); 2-hydroxy-3-keto acid reductoisomerase; acetohydroxy acid isomeroreductase; acetolactate reductoisomerase
rxn19029 | 2,3-dihydroxy-3-methylvalerate dehydrogenase (isomerizing) | NADP + 2,3-Dihydroxy-3-methylvalerate <=> NADPH + H+ + 2-Aceto-2-hydroxybutanoate | EC 1.1.1.86; dG'0 6.4 +/- 0.3 kcal/mol (eQuilibrator); MetaCyc ACETOOHBUTREDUCTOISOM-RXN; BiGG KARA2, KARA2i, KARA2im; Rhea 13493, 13494, 13495, 13496; also called ketol-acid reductoisomerase (2-Aceto-2-hydroxybutanoate); ketol-acid reductoisomerase (2-Acetolactate); ketol-acidreductoisomerase-2-Aceto-2-hydroxybutanoate; obsolete duplicate of rxn08764, rxn27666, rxn30403, rxn30595
rxn27663 | acetohydroxy acid reductoisomerase | NADP + DIOH-ISOVALERATE <=> NADPH + H+ + (S)-2-Acetolactate | EC 1.1.1.86; dG'0 6.4 +/- 0.3 kcal/mol (eQuilibrator); MetaCyc ACETOLACTREDUCTOISOM-RXN; also called (R)-2,3-dihydroxy-3-methylbutanoate:NADP+ oxidoreductase (isomerizing); 2-hydroxy-3-keto acid reductoisomerase; acetohydroxy acid isomeroreductase; acetolactate reductoisomerase; obsolete duplicate of rxn19027
rxn27666 | 2,3-dihydroxy-3-methylvalerate dehydrogenase (isomerizing) | NADPH + H+ + 2-Aceto-2-hydroxybutanoate <=> NADP + 2,3-Dihydroxy-3-methylvalerate | EC 1.1.1.86; dG'0 -6.4 +/- 0.3 kcal/mol (eQuilibrator); MetaCyc ACETOOHBUTREDUCTOISOM-RXN; BiGG KARA2, KARA2i, KARA2im; Rhea 13493, 13494, 13495, 13496; also called ketol-acid reductoisomerase (2-Aceto-2-hydroxybutanoate); ketol-acid reductoisomerase (2-Acetolactate); ketol-acidreductoisomerase-2-Aceto-2-hydroxybutanoate; obsolete duplicate of rxn08764, rxn19029, rxn30403, rxn30595
rxn30402 | acetohydroxy acid isomeroreductase, mitochondrial | NADPH + H+ + (S)-2-Acetolactate <=> NADP + (R)-2,3-Dihydroxy-3-methylbutanoate | EC 1.1.1.86; dG'0 -6.4 +/- 0.3 kcal/mol (eQuilibrator); KEGG R04439; MetaCyc ACETOLACTREDUCTOISOM-RXN; BiGG AHAI, KARA1, KARA1i, KARA1im; Rhea 22068, 22069, 22070, 22071; also called (R)-2,3-Dihydroxy-3-methylbutanoate:NADP+ oxidoreductase (isomerizing); 2,3-Dihydroxy-3-methylbutanoate:NADP+ oxidoreductase (isomerizing); acetohydroxy acid isomeroreductase; ketol-acid reductoisomerase (2,3-dihydroxy-3-methylbutanoate); obsolete duplicate of rxn15466, rxn35351
rxn30403 | ketol-acid reductoisomerase (2-Aceto-2-hydroxybutanoate), mitochondrial | NADPH + H+ + 2-Aceto-2-hydroxybutanoate <=> NADP + 2,3-Dihydroxy-3-methylvalerate | EC 1.1.1.86; dG'0 -6.4 +/- 0.3 kcal/mol (eQuilibrator); MetaCyc ACETOOHBUTREDUCTOISOM-RXN; BiGG KARA2, KARA2i, KARA2im; Rhea 13493, 13494, 13495, 13496; also called 2,3-dihydroxy-3-methylvalerate dehydrogenase (isomerizing); ketol-acid reductoisomerase (2-Aceto-2-hydroxybutanoate); ketol-acid reductoisomerase (2-Acetolactate); ketol-acidreductoisomerase-2-Aceto-2-hydroxybutanoate; obsolete duplicate of rxn08764, rxn19029, rxn27666, rxn30595
rxn30595 | ACETOOHBUTREDUCTOISOM-RXN | NADPH + H+ + 2-Aceto-2-hydroxybutanoate <=> NADP + 2,3-Dihydroxy-3-methylvalerate | EC 1.1.1.86; dG'0 -6.4 +/- 0.3 kcal/mol (eQuilibrator); MetaCyc ACETOOHBUTREDUCTOISOM-RXN; BiGG KARA2, KARA2i, KARA2im; Rhea 13493, 13494, 13495, 13496; also called 2,3-dihydroxy-3-methylvalerate dehydrogenase (isomerizing); ketol-acid reductoisomerase (2-Aceto-2-hydroxybutanoate); ketol-acid reductoisomerase (2-Acetolactate); ketol-acidreductoisomerase-2-Aceto-2-hydroxybutanoate; obsolete duplicate of rxn08764, rxn19029, rxn27666, rxn30403
rxn31757 | (R)-2,3-Dihydroxy-3-methylbutanoate:NADP+ oxidoreductase | NADP + 2,3-Dihydroxy-isovalerate <=> NADPH + H+ + 2-Oxo-3-hydroxyisovalerate | EC 1.1.1.86; dG'0 6.4 +/- 0.3 kcal/mol (eQuilibrator); KEGG R04440; also called (R)-2,3-Dihydroxy-3-methylbutanoate:NADP+ oxidoreductase (isomerizing); (isomerizing); obsolete duplicate of rxn03068, rxn31760, rxn31783
rxn31760 | (R)-2,3-Dihydroxy-3-methylbutanoate:NADP+ oxidoreductase | NADP + 2,3-Dihydroxy-isovalerate <=> NADPH + H+ + 2-Oxo-3-hydroxyisovalerate | EC 1.1.1.86; dG'0 6.4 +/- 0.3 kcal/mol (eQuilibrator); KEGG R04440; also called (R)-2,3-Dihydroxy-3-methylbutanoate:NADP+ oxidoreductase (isomerizing); (isomerizing); obsolete duplicate of rxn03068, rxn31757, rxn31783
rxn31783 | (R)-2,3-Dihydroxy-3-methylbutanoate:NADP+ oxidoreductase | NADP + 2,3-Dihydroxy-isovalerate <=> NADPH + H+ + 2-Oxo-3-hydroxyisovalerate | EC 1.1.1.86; dG'0 6.4 +/- 0.3 kcal/mol (eQuilibrator); KEGG R04440; also called (R)-2,3-Dihydroxy-3-methylbutanoate:NADP+ oxidoreductase (isomerizing); (isomerizing); obsolete duplicate of rxn03068, rxn31757, rxn31760
rxn31980 | (R)-2,3-Dihydroxy-3-methylpentanoate:NADP+ oxidoreductase | NADP + 2,3-Dihydroxy-3-methylvalerate <=> NADPH + H+ + (R)-3-Hydroxy-3-methyl-2-oxopentanoate | EC 1.1.1.86; dG'0 6.4 +/- 0.3 kcal/mol (eQuilibrator); KEGG R05068; also called (R)-2,3-Dihydroxy-3-methylpentanoate:NADP+ oxidoreductase (isomerizing); (isomerizing); ketol-acid reductoisomerase, (R)-2,3-Dihydroxy-3-methylpentanoate forming; obsolete duplicate of rxn03435, rxn31981, rxn31982, rxn35531
rxn31981 | (R)-2,3-Dihydroxy-3-methylpentanoate:NADP+ oxidoreductase | NADP + 2,3-Dihydroxy-3-methylvalerate <=> NADPH + H+ + (R)-3-Hydroxy-3-methyl-2-oxopentanoate | EC 1.1.1.86; dG'0 6.4 +/- 0.3 kcal/mol (eQuilibrator); KEGG R05068; also called (R)-2,3-Dihydroxy-3-methylpentanoate:NADP+ oxidoreductase (isomerizing); (isomerizing); ketol-acid reductoisomerase, (R)-2,3-Dihydroxy-3-methylpentanoate forming; obsolete duplicate of rxn03435, rxn31980, rxn31982, rxn35531
rxn31982 | (R)-2,3-Dihydroxy-3-methylpentanoate:NADP+ oxidoreductase | NADP + 2,3-Dihydroxy-3-methylvalerate <=> NADPH + H+ + (R)-3-Hydroxy-3-methyl-2-oxopentanoate | EC 1.1.1.86; dG'0 6.4 +/- 0.3 kcal/mol (eQuilibrator); KEGG R05068; also called (R)-2,3-Dihydroxy-3-methylpentanoate:NADP+ oxidoreductase (isomerizing); (isomerizing); ketol-acid reductoisomerase, (R)-2,3-Dihydroxy-3-methylpentanoate forming; obsolete duplicate of rxn03435, rxn31980, rxn31981, rxn35531
rxn32271 | Ketol-acid reductoisomerase | NADPH + H+ + ALCTT <=> NADP + 2,3-Dihydroxy-isovalerate | EC 1.1.1.86; dG'0 -6.4 +/- 0.3 kcal/mol (eQuilibrator); KEGG R03051; also called (isomerizing); 2,3-Dihydroxy-3-methylbutanoate:NADP+ oxidoreductase (isomerizing); KARA1i; acetohydroxyacidisomeroreductase; obsolete duplicate of rxn02186, rxn33637
rxn32411 | (S)-2-Acetolactate methylmutase | (S)-2-Acetolactate <=> 2-Oxo-3-hydroxyisovalerate | EC 1.1.1.86, 5.4.99.3; dG'0 0.0 +/- 0.0 kcal/mol (eQuilibrator); KEGG R05071; MetaCyc 2-ACETOLACTATE-MUTASE-RXN; Rhea 31255, 31256, 31257, 31258; also called 2-acetolactate methylmutase; 2-acetolactate mutase; acetohydroxy acid isomerase; acetolactate mutase; obsolete duplicate of rxn15511, rxn32500
rxn32500 | (S)-2-Acetolactate methylmutase | (S)-2-Acetolactate <=> 2-Oxo-3-hydroxyisovalerate | EC 1.1.1.86, 5.4.99.3; dG'0 0.0 +/- 0.0 kcal/mol (eQuilibrator); KEGG R05071; MetaCyc 2-ACETOLACTATE-MUTASE-RXN; Rhea 31255, 31256, 31257, 31258; also called 2-acetolactate methylmutase; 2-acetolactate mutase; acetohydroxy acid isomerase; acetolactate mutase; obsolete duplicate of rxn15511, rxn32411
rxn32760 | (S)-2-Aceto-2-hydroxybutanoate:NADP+ oxidoreductase (isomerizing) | 2-Aceto-2-hydroxybutanoate <=> (R)-3-Hydroxy-3-methyl-2-oxopentanoate | EC 1.1.1.86, 5.4.99.3; dG'0 0.0 +/- 0.0 kcal/mol (eQuilibrator); KEGG R05069; MetaCyc RXN-14106; Rhea 25404, 25405, 25406, 25407; also called ketol-acid reductoisomerase; obsolete duplicate of rxn03436, rxn32797, rxn32798, rxn35529
rxn32797 | (S)-2-Aceto-2-hydroxybutanoate:NADP+ oxidoreductase (isomerizing) | 2-Aceto-2-hydroxybutanoate <=> (R)-3-Hydroxy-3-methyl-2-oxopentanoate | EC 1.1.1.86, 5.4.99.3; dG'0 0.0 +/- 0.0 kcal/mol (eQuilibrator); KEGG R05069; MetaCyc RXN-14106; Rhea 25404, 25405, 25406, 25407; also called ketol-acid reductoisomerase; obsolete duplicate of rxn03436, rxn32760, rxn32798, rxn35529
rxn32798 | (S)-2-Aceto-2-hydroxybutanoate:NADP+ oxidoreductase (isomerizing) | 2-Aceto-2-hydroxybutanoate <=> (R)-3-Hydroxy-3-methyl-2-oxopentanoate | EC 1.1.1.86, 5.4.99.3; dG'0 0.0 +/- 0.0 kcal/mol (eQuilibrator); KEGG R05069; MetaCyc RXN-14106; Rhea 25404, 25405, 25406, 25407; also called ketol-acid reductoisomerase; obsolete duplicate of rxn03436, rxn32760, rxn32797, rxn35529
rxn33637 | 2,3-Dihydroxy-3-methylbutanoate:NADP+ oxidoreductase (isomerizing) | NADPH + H+ + ALCTT <=> NADP + 2,3-Dihydroxy-isovalerate | EC 1.1.1.86; dG'0 -6.4 +/- 0.3 kcal/mol (eQuilibrator); KEGG R03051; also called (isomerizing); KARA1i; Ketol-acid reductoisomerase; acetohydroxyacidisomeroreductase; obsolete duplicate of rxn02186, rxn32271
rxn33934 | Lumped Keto-Isovalerate | NADPH + H+ + Chlroroplastic 2-Acetolactate <=> H2O + NADP + 3-Methyl-2-oxobutanoate | EC 1.1.1.86, 4.2.1.9; not balanced as written (CPDFORMERROR)
rxn33937 | Lumped Isoleucine Synthesis | NADPH + H+ + 2-Aceto-2-hydroxybutanoate => H2O + NADP + 3MOP | EC 1.1.1.86, 4.2.1.9; dG'0 -13.1 +/- 0.3 kcal/mol (eQuilibrator)
rxn35351 | 2,3-Dihydroxy-3-methylbutanoate:NADP+ oxidoreductase (isomerizing), chloroplast | NADPH + H+ + (S)-2-Acetolactate <=> NADP + (R)-2,3-Dihydroxy-3-methylbutanoate | EC 1.1.1.86; dG'0 -6.4 +/- 0.3 kcal/mol (eQuilibrator); KEGG R04439; MetaCyc ACETOLACTREDUCTOISOM-RXN; BiGG AHAI, KARA1, KARA1i, KARA1im; Rhea 22068, 22069, 22070, 22071; also called (R)-2,3-Dihydroxy-3-methylbutanoate:NADP+ oxidoreductase (isomerizing); 2,3-Dihydroxy-3-methylbutanoate:NADP+ oxidoreductase (isomerizing); acetohydroxy acid isomeroreductase; ketol-acid reductoisomerase (2,3-dihydroxy-3-methylbutanoate); obsolete duplicate of rxn15466, rxn30402
rxn35529 | ketol-acid reductoisomerase | 2-Aceto-2-hydroxybutanoate <=> (R)-3-Hydroxy-3-methyl-2-oxopentanoate | EC 1.1.1.86, 5.4.99.3; dG'0 0.0 +/- 0.0 kcal/mol (eQuilibrator); KEGG R05069; MetaCyc RXN-14106; Rhea 25404, 25405, 25406, 25407; also called (S)-2-Aceto-2-hydroxybutanoate:NADP+ oxidoreductase (isomerizing); obsolete duplicate of rxn03436, rxn32760, rxn32797, rxn32798
rxn35531 | ketol-acid reductoisomerase, (R)-2,3-Dihydroxy-3-methylpentanoate forming | NADPH + H+ + (R)-3-Hydroxy-3-methyl-2-oxopentanoate <=> NADP + 2,3-Dihydroxy-3-methylvalerate | EC 1.1.1.86; dG'0 -6.4 +/- 0.3 kcal/mol (eQuilibrator); KEGG R05068; also called (R)-2,3-Dihydroxy-3-methylpentanoate:NADP+ oxidoreductase; (R)-2,3-Dihydroxy-3-methylpentanoate:NADP+ oxidoreductase (isomerizing); (isomerizing); obsolete duplicate of rxn03435, rxn31980, rxn31981, rxn31982
rxn01420 | (1R,2S)-1-hydroxybutane-1,2,4-tricarboxylate:NAD+ oxidoreductase (decarboxylating) | H+ + Oxaloglutarate => CO2 + 2-Oxoadipate | EC 1.1.1.87; dG'0 -3.1 +/- 1.3 kcal/mol (Group contribution); KEGG R01936; BiGG OXAGm, U50; also called Non-enzymatic reaction; non-enzymatic reaction
rxn30207 | Non-enzymatic reaction | H+ + Oxaloglutarate => CO2 + 2-Oxoadipate | EC 1.1.1.87; dG'0 -3.1 +/- 1.3 kcal/mol (Group contribution); KEGG R01936; BiGG OXAGm, U50; also called (1R,2S)-1-hydroxybutane-1,2,4-tricarboxylate:NAD+ oxidoreductase (decarboxylating); obsolete duplicate of rxn01420
rxn01500 | (R)-Mevalonate:NAD+ oxidoreductase (CoA-acetylating) | 2 NAD + CoA + Mevalonic acid <=> 2 NADH + 2 H+ + HMG-CoA | EC 1.1.1.88; dG'0 3.8 +/- 0.6 kcal/mol (eQuilibrator); KEGG R02081; MetaCyc HYDROXYMETHYLGLUTARYL-COA-REDUCTASE-RXN; Rhea 14833, 14834, 14835, 14836; also called (R)-mevalonate:NAD+ oxidoreductase (CoA-acylating); 3-hydroxy-3-methylglutaryl coenzyme A reductase; 3-hydroxy-3-methylglutaryl-coenzyme A reductase; HMG-CoA reductase
rxn27938 | Hydroxymethylglutaryl-CoA reductase | 2 NAD + CoA + Mevalonic acid <=> 2 NADH + 2 H+ + HMG-CoA | EC 1.1.1.88; dG'0 3.8 +/- 0.6 kcal/mol (eQuilibrator); KEGG R02081; MetaCyc HYDROXYMETHYLGLUTARYL-COA-REDUCTASE-RXN; Rhea 14833, 14834, 14835, 14836; also called (R)-Mevalonate:NAD+ oxidoreductase (CoA-acetylating); (R)-mevalonate:NAD+ oxidoreductase (CoA-acylating); 3-hydroxy-3-methylglutaryl coenzyme A reductase; 3-hydroxy-3-methylglutaryl-coenzyme A reductase; obsolete duplicate of rxn01500, rxn37685
rxn37685 | hydroxymethylglutaryl-CoA reductase | 2 NAD + CoA + Mevalonic acid <=> 2 NADH + 2 H+ + HMG-CoA | EC 1.1.1.88; dG'0 3.8 +/- 0.6 kcal/mol (eQuilibrator); KEGG R02081; MetaCyc HYDROXYMETHYLGLUTARYL-COA-REDUCTASE-RXN; Rhea 14833, 14834, 14835, 14836; also called (R)-Mevalonate:NAD+ oxidoreductase (CoA-acetylating); (R)-mevalonate:NAD+ oxidoreductase (CoA-acylating); 3-hydroxy-3-methylglutaryl coenzyme A reductase; 3-hydroxy-3-methylglutaryl-coenzyme A reductase; obsolete duplicate of rxn01500, rxn27938
rxn01293 | Aromatic alcohol:NAD+ oxidoreductase | NAD + Phenylcarbinol <=> NADH + H+ + Benzaldehyde | EC 1.1.1.90; dG'0 2.4 +/- 1.1 kcal/mol (openTECR); KEGG R01487, R01763; MetaCyc BENZYL-ALC-DEHYDROGENASE-RXN; BiGG BZALDH; Rhea 64696, 64697, 64698, 64699; also called Benzyl alcohol:NAD+ oxidoreductase; benzyl alcohol dehydrogenase